Genes controlling nephrogenesis
Organism: Homo sapiens. WikiPathways WP4823.
Classified as: CAKUT; signaling pathway

Kidneys develop from intermediate mesoderm under the timed or sequential control of a growing number of genes. These genes have been identified at various stages of glomerulotubular development in the mammalian kidney. The genes listed have been tested in various genetically modified mice, and their location corresponds to the classical stages of kidney development postulated by Saxen in 1987.

Steps of the pathway (the order is not curated; it follows the arrows of the diagram):
1. SHH stimulates GLI3

Also drawn, without a connecting line: CTNNB1; ETV4; PAX2; LHX1; PDGFB; PDGFRB; EYA1; CXCR4; CXCL12; SIX1; NOTCH2; ITGA8; ITGB1; NPHS1; FGFR2; NCK1; NCK2; HOXA11; HOXD11; CD36; FOXC1; CD2AP; FOXD1; SLIT2; ROBO2; KIRREL1; WT1; TCF21; WNT4; NPHS2; MAFB; FOXC2; ILK; EMX2; LAMB2; HNF1B; LMX1B; FGF8; MAGI2; ITGA3; VEGFA; KDR

Gene products (46): MAGI2, ILK, ETV4, SHH, GLI3, MAFB, LHX1, CTNNB1, HNF1B, EYA1, ITGB1, ITGA3, LMX1B, GDNF, CXCR4, SIX1, FOXD1, PDGFB, HOXA11, CXCL12, VEGFA, KIRREL1, LAMB2, KDR, WT1, FOXC2, NCK1, ITGA8, NPHS2, NPHS1, FGF8, RET, CD2AP, WNT4, ROBO2, NCK2, FOXC1, NOTCH2, TCF21, PDGFRB, PAX2, CD36, SLIT2, EMX2, FGFR2, HOXD11

Diagram labels: regulation; Ureteric bud induction; Pretubular aggregation; S-shape; Comma-shape; Capillary loop; Mature glomerulus; Nephrogenesis
Notes on components:
- LHX1: formerly known as LIM-1, LIM1, LIM homeobox 1
Literature for components:
- HNF1B: PMID 20378641
- EYA1: PMID 9361030
References:
- Jameson J et al. (2018) Cellular and Molecular Biology of the Kidney. In: Jameson J, Fauci AS, Kasper DL, Hauser SL, Longo DL, Loscalzo J. eds. Harrison's Principles of Internal Medicine, 20e. McGraw-Hill https://accessmedicine.mhmedical.com/content.aspx?bookid=2129§ionid=181950772. ISBN 978-1259644030
- Abdelhak S et al. (1997) Clustering of mutations responsible for branchio-oto-renal (BOR) syndrome in the eyes absent homologous region (eyaHR) of EYA1. Hum Mol Genet. PMID 9361030
- Heidet L et al. (2010) Spectrum of HNF1B mutations in a large cohort of patients who harbor renal diseases. Clin J Am Soc Nephrol. PMID 20378641